Succinic Acid
Rattus norvegicus, Comparative Toxicogenomics Database, MeSH D019802

Succinic Acid binds to protein:
- Slc13a3 (PMID 12397032)

Interactions in context:
- [COL2A1 protein co-treated with Freund's Adjuvant] results in increased abundance of Succinic Acid (PMID 24709313)
- Dexamethasone inhibits the reaction [[COL2A1 protein co-treated with Freund's Adjuvant] results in increased abundance of Succinic Acid] (PMID 24709313)
- [geniposide co-treated with phellodendrine co-treated with magnoflorine co-treated with Chlorogenic Acid co-treated with crocin co-treated with Flavonoids co-treated with Berberine Alkaloids] inhibits the reaction [[COL2A1 protein co-treated with Freund's Adjuvant] results in increased abundance of Succinic Acid] (PMID 24709313)
- huang-lien-chieh-tu-tang inhibits the reaction [[COL2A1 protein co-treated with Freund's Adjuvant] results in increased abundance of Succinic Acid] (PMID 24709313)
- Succinic Acid inhibits the reaction [Rotenone affects the expression of HIF1A protein] (PMID 16034640)
- Succinic Acid affects the reaction [SLC22A19 protein affects the transport of estrone sulfate] (PMID 16079298)
- Succinic Acid inhibits the reaction [SLC22A9 protein affects the transport of estrone sulfate] (PMID 18441515)

Effects on cell and tissue processes:
- Clomipramine affects the reaction [Succinic Acid affects ADP metabolic process], in Liver, Mitochondria (PMID 37217012)
- [Clomipramine affects the reaction [Succinic Acid affects ADP metabolic process]] which results in decreased abundance of Adenosine Diphosphate, in Liver, Mitochondria (PMID 37217012)
- Succinic Acid affects ADP metabolic process, in Liver, Mitochondria (PMID 37217012)
- Clomipramine affects the reaction [Succinic Acid affects AMP metabolic process], in Liver, Mitochondria (PMID 37217012)
- [Clomipramine affects the reaction [Succinic Acid affects AMP metabolic process]] which results in increased abundance of Adenosine Monophosphate, in Liver, Mitochondria (PMID 37217012)
- Succinic Acid affects AMP metabolic process, in Liver, Mitochondria (PMID 37217012)
- Clomipramine affects the reaction [Succinic Acid affects ATP metabolic process], in Liver, Mitochondria (PMID 37217012)
- [Clomipramine affects the reaction [Succinic Acid affects ATP metabolic process]] which results in decreased abundance of Adenosine Triphosphate, in Liver, Mitochondria (PMID 37217012)
- Succinic Acid affects ATP metabolic process, in Liver, Mitochondria (PMID 37217012)
- [Benzo(a)pyrene affects carboxylic acid metabolic process] which results in increased abundance of Succinic Acid, in Lung (PMID 36736873)
- Clomipramine affects the reaction [Succinic Acid affects cellular calcium ion homeostasis], in Liver, Mitochondria (PMID 37217012)
- [Clomipramine affects the reaction [Succinic Acid affects cellular calcium ion homeostasis]] which results in decreased import of Calcium, in Liver, Mitochondria (PMID 37217012)
- [Clomipramine affects the reaction [Succinic Acid affects cellular calcium ion homeostasis]] which results in increased export of Calcium, in Liver, Mitochondria (PMID 37217012)
- Succinic Acid affects cellular calcium ion homeostasis, in Liver, Mitochondria (PMID 37217012)
- Alamethicin inhibits the reaction [[Myristic Acid co-treated with Succinic Acid co-treated with Rotenone co-treated with Adenosine Diphosphate] results in decreased cellular respiration], in Muscle, Skeletal, Mitochondria (PMID 31629068)
- Clomipramine affects the reaction [Succinic Acid results in increased cellular respiration], in Hepatocytes, Cells, Cultured (PMID 37217012)
- Clomipramine inhibits the reaction [Succinic Acid results in increased cellular respiration], in Liver, Mitochondria (PMID 37217012)
- [malonic acid co-treated with Succinic Acid co-treated with Rotenone co-treated with Adenosine Diphosphate] results in decreased cellular respiration, in Muscle, Skeletal, Mitochondria (PMID 31629068)
- [Myristic Acid co-treated with Succinic Acid co-treated with Rotenone co-treated with Adenosine Diphosphate] results in decreased cellular respiration, in Muscle, Skeletal, Mitochondria (PMID 31629068)
- Succinic Acid results in increased cellular respiration, in Hepatocytes, Cells, Cultured (PMID 37217012)
- Succinic Acid results in increased cellular respiration, in Liver, Mitochondria (PMID 37217012)
- [acetosulfame affects generation of precursor metabolites and energy] which results in decreased abundance of Succinic Acid, in Feces (PMID 35588986)
- [acetosulfame affects generation of precursor metabolites and energy] which results in decreased abundance of Succinic Acid, in Plasma (PMID 35588986)
- [Succinic Acid co-treated with Rotenone] results in increased hydrogen peroxide catabolic process, in Brain, Mitochondria (PMID 20558743)
- Succinic Acid results in increased hydrogen peroxide catabolic process, in Brain, Mitochondria (PMID 20558743)
- Succinic Acid inhibits the reaction [Rotenone results in decreased membrane lipid catabolic process], in Intestinal Mucosa (PMID 15720824)
- butylparaben inhibits the reaction [Succinic Acid results in increased mitochondrial depolarization], in Testis, Mitochondria (PMID 33140513)
- propylparaben inhibits the reaction [Succinic Acid results in increased mitochondrial depolarization], in Testis, Mitochondria (PMID 33140513)
- Succinic Acid results in increased mitochondrial depolarization, in Testis, Mitochondria (PMID 33140513)
- [Cisplatin affects regulation of metabolic process] which results in increased abundance of Succinic Acid, in Kidney (PMID 31926187)
- Clomipramine affects the reaction [Succinic Acid affects regulation of mitochondrial membrane potential], in Liver, Mitochondria (PMID 37217012)
- Succinic Acid affects regulation of mitochondrial membrane potential, in Liver, Mitochondria (PMID 37217012)
- [colistinmethanesulfonic acid affects succinate metabolic process] which results in increased abundance of Succinic Acid, in Liver (PMID 35189178)
- [ershiwuwei shanhu affects succinate metabolic process] which results in decreased abundance of Succinic Acid, in Liver (PMID 34517062)
- [Indomethacin affects succinate metabolic process] which results in decreased abundance of Succinic Acid, in Urine (PMID 36868495)
- [furan affects tricarboxylic acid cycle] which results in increased abundance of Succinic Acid, in Liver (PMID 27402187)
- [oxyphylla A affects tricarboxylic acid cycle] which results in increased abundance of Succinic Acid, in PC12 Cells (PMID 39233265)
